Category: Taurine and hypotaurine metabolism
Organism: Homo sapiens
Source: KEGG-PC, pathway

Members (7):
1. ADO, BAAT, CDO1, CSAD, GGT5, Q5VZ30, Q86V02